PAD1 (SGD:S000002946)
Organism: Saccharomyces cerevisiae S288C
Type: Gene Ontology causal activity model

Annotated activities:
- PAD1 has carboxy-lyase activity [PMID 8181743]
- PAD1 has mRNA binding [PMID 20844764]
- PAD1 acts in cinnamic acid catabolic process [PMID 8181743]
- PAD1 acts in catabolic process [PMID 11693915]
Other statements:
- PAD1 (located in mitochondrion) [PMID 17054397]